Reactions of a pathway with the enzymes measured for them
1. UDPgalactose + 5-Hydroxy-L-lysine <-> UDP + Procollagen 5-(D-galactosyl)-L-lysine
2. UDP-D-galactose + 5-Hydroxy-L-lysine <-> UDP + Procollagen 5-(D-galactosyloxy)-L-lysine
3. UDPgalactose + Procollagen 5-hydroxy-L-lysine <-> UDP + Procollagen 5-(D-galactosyloxy)-L-lysine
   procollagen galactosyltransferase (EC 2.4.1.50): Homo sapiens COLGALT1 (Q8NBJ5)
4. UDPglucose + 5-(D-Galactosyloxy)-L-lysine-procollagen <-> UDP + 1,2-D-Glucosyl-5-D-(galactosyloxy)-L-lysine-procollagen
5. UDP-D-glucose + 5-(D-Galactosyloxy)-L-lysine-procollagen <-> UDP + 1,2-D-Glucosyl-5-D-(galactosyloxy)-L-lysine-procollagen
6. Mn2+ + UDPglucuronate + beta1,3-Glucuronosyltransferase I <-> Activator-ligand-enzyme complex
   enzyme (EC ): Homo sapiens B3GAT3 (O94766)

Pathway: Other types of O-glycan biosynthesis (SABIO-RK).
Class: Glycan Biosynthesis and Metabolism